Regulog: MOCO_RNA_motif - Vibrionales
Species: Vibrionales
Database: RegPrecise 3
Biological process: Molybdopterin biosynthesis; Molybdenum homeostasis
Effector: Molybdenum
Regulator family: RF01055
Regulator type: RNA regulatory element
Genomes: Vibrio vulnificus CMCP6 (5 genes); Vibrio parahaemolyticus RIMD 2210633 (5 genes); Vibrio cholerae O1 biovar eltor str. N16961 (5 genes); Photobacterium profundum SS9 (4 genes); Vibrio fischeri ES114 (4 genes); Vibrio angustum S14 (4 genes); Vibrio salmonicida LFI1238 (4 genes); Vibrio shilonii AK1 (5 genes); Vibrio splendidus LGP32 (5 genes); Vibrio harveyi ATCC BAA-1116 (5 genes)

Regulated gene orthologs, most conserved first:
- moaA (Molybdenum cofactor biosynthesis protein MoaA): 10 of 10 genomes (VV1_3088, VP2096, VC1024, PBPRA1124, VF_0940, VAS14_05523, VSAL_I1877, VSAK1_03680, VS_0985, VIBHAR_02954)
- moaC (Molybdenum cofactor biosynthesis protein MoaC): 10 of 10 genomes (VV1_3086, VP2094, VC1026, PBPRA1125, VF_0941, VAS14_05518, VSAL_I1878, VSAK1_03690, VS_0987, VIBHAR_02952)
- moaD (Molybdenum cofactor biosynthesis protein MoaD): 10 of 10 genomes (VV1_3085, VP2093, VC1027, PBPRA1126, VF_0942, VAS14_05513, VSAL_I1879, VSAK1_03695, VS_0988, VIBHAR_02951)
- moaE (Molybdenum cofactor biosynthesis protein MoaE): 9 of 10 genomes (VV1_3084, VP2092, VC1028, PBPRA1127, VF_0943, VAS14_05508, VSAL_I1880, VSAK1_03700, VIBHAR_02950)
- moaB (Molybdenum cofactor biosynthesis protein MoaB): 5 of 10 genomes (VV1_3087, VP2095, VC1025, VSAK1_03685, VIBHAR_02953)
